Gene cluster studied by experiment.
Organism: Segatella copri DSM 18205
Genome: NZ_CP102288.1, 546421-560634
Loci: NQ544_02170-NQ544_02200
Evidence: RNA-seq, qRT-PCR, gas chromatography and mass spectrometry, thin layer chromatography
PMID: 39636128

Genes in order:

NQ544_RS02170, 1-3165 (+): transporter, TC 1.B.14.6.1
NQ544_RS02175, 3185-4861 (+): RagB/SusD family nutrient uptake outer membrane protein
NQ544_RS02180, 4904-6937 (+): hypothetical protein
NQ544_RS02185, 6956-9631 (+): hypothetical protein
NQ544_RS02190, 9706-11256 (+): CAZyme, GH5_4
NQ544_RS02195, 11473-12786 (+): CAZyme, GH5_4
NQ544_RS02200, 12928-14214 (+): CAZyme, GH5_7

Together, these records describe Hemicellulose degradation locus of Segatella copri DSM 18205 (PUL0760).